Fmn1 (MGI:MGI:101815)
GO-CAM causal activity model. Organism: Mus musculus.

Annotated activities:
- Fmn1 has SH3 domain binding; input Abl1 [physical interaction: PMID 8438166]
- Fmn1 has microtubule binding [direct assay: PMID 16480715]
- Fmn1 acts causally upstream of or within limb development (occurs in limb) [mutant phenotype: PMID 2997621]
- Fmn1 acts causally upstream of or within skeletal system morphogenesis [mutant phenotype: PMID 17554679]
- Fmn1 acts causally upstream of or within positive regulation of focal adhesion assembly [mutant phenotype: PMID 18560567]
- Fmn1 acts causally upstream of or within forelimb morphogenesis [mutant phenotype: PMID 17554679]
- Fmn1 acts causally upstream of or within ureteric bud invasion (occurs in ureteric bud) [mutant phenotype: PMID 7517224]
- Fmn1 acts causally upstream of or within hindlimb morphogenesis [mutant phenotype: PMID 17554679]
- Fmn1 acts causally upstream of or within kidney development (occurs in metanephros) [mutant phenotype: PMID 9234242]
- Fmn1 acts causally upstream of or within positive regulation of actin nucleation [direct assay: PMID 14647292]
- Fmn1 acts causally upstream of or within positive regulation of actin filament polymerization [direct assay: PMID 14647292]
- Fmn1 acts causally upstream of or within gene expression (occurs in lung) [mutant phenotype: PMID 17554679]
- Fmn1 acts causally upstream of or within gene expression (occurs in metanephros) [mutant phenotype: PMID 17554679]
- Fmn1 acts causally upstream of or within dendrite morphogenesis (occurs in hippocampal neuron) [genetic interaction: PMID 21818269]
- Fmn1 has protein binding; input Ctnna1 [physical interaction: PMID 14647292]
- Fmn1 has protein binding; input Fnbp1 [physical interaction: PMID 8605874]
Other statements:
- Fmn1 (located in cytoplasm (part of fibroblast)) [direct assay: PMID 16480715]
- Fmn1 (located in cytoplasm (part of kidney epithelial cell)) [direct assay: PMID 18560567]
- Fmn1 (located in cytoplasm (part of mammary gland epithelial cell)) [direct assay: PMID 16480715]
- Fmn1 (located in cytoplasm) [direct assay: PMID 8798555]
- Fmn1 (located in microtubule cytoskeleton (part of fibroblast)) [direct assay: PMID 16480715]
- Fmn1 (located in microtubule cytoskeleton (part of kidney epithelial cell)) [direct assay: PMID 18560567]
- Fmn1 (located in nucleus) [direct assay: PMID 8798555]